# MPZ
Organism: Homo sapiens
Protein name: Myelin protein P0

Receptors in cell-cell communication lists:
MPZ (Myelin protein P0): listed by CellChatDB v2, ConnectomeDB2025, NicheNet v1, NicheNet v2; MPZ signalling; cell-cell contact; KEGG: hsa04514; PMID 37542466
MPZL1 (Myelin protein zero-like protein 1): listed by CellChatDB (via LIANA), CellChatDB v2, LIANA consensus, OmniPath ligrecextra; MPZ signalling; cell-cell contact; KEGG: hsa04514
IL6R (Interleukin-6 receptor subunit alpha): listed by Cellinker (via LIANA), NicheNet v2
ISLR2 (Immunoglobulin superfamily containing leucine-rich repeat protein 2): listed by Cellinker (via LIANA), NicheNet v2
KIR2DL5A (Killer cell immunoglobulin-like receptor 2DL5A): listed by Cellinker (via LIANA), NicheNet v2
LILRA5 (Leukocyte immunoglobulin-like receptor subfamily A member 5): listed by Cellinker (via LIANA), NicheNet v2
LILRA6 (Leukocyte immunoglobulin-like receptor subfamily A member 6): listed by Cellinker (via LIANA), NicheNet v2
LILRB3 (Leukocyte immunoglobulin-like receptor subfamily B member 3): listed by Cellinker (via LIANA), NicheNet v2
LILRB5 (Leukocyte immunoglobulin-like receptor subfamily B member 5): listed by Cellinker (via LIANA), NicheNet v2
SIGLEC6 (Sialic acid-binding Ig-like lectin 6): listed by Cellinker (via LIANA), NicheNet v2